sodium arsenite (part 20 of 66)
Homo sapiens, Comparative Toxicogenomics Database, MeSH C017947

- [[sodium arsenite results in increased abundance of Arsenic] co-treated with [manganese chloride results in increased abundance of Manganese]] results in decreased expression of EMP2 mRNA (PMID 39836092)
- [sodium arsenite results in increased abundance of Arsenic] which results in decreased expression of EMP2 mRNA (PMID 39836092)
- [sodium arsenite co-treated with Tretinoin] results in increased expression of ENDOD1 protein (PMID 39571964)
- HIF1A protein affects the reaction [sodium arsenite results in increased expression of ENO1 protein] (PMID 27287256)
- HIF1A protein inhibits the reaction [MALAT1 mRNA affects the reaction [sodium arsenite results in increased expression of ENO1 protein]] (PMID 27287256)
- MALAT1 mRNA affects the reaction [sodium arsenite results in increased expression of ENO1 protein] (PMID 27287256)
- [sodium arsenite co-treated with Tretinoin] results in decreased expression of ENO1 protein (PMID 39571964)
- [[sodium arsenite results in increased abundance of Arsenic] co-treated with [manganese chloride results in increased abundance of Manganese]] results in increased expression of ENO1 mRNA (PMID 39836092)
- [sodium arsenite results in increased abundance of Arsenic] which results in increased expression of ENO1 mRNA (PMID 39836092)
- sodium arsenite results in increased expression of and results in increased secretion of ENO1 protein (PMID 26259607)
- [sodium arsenite co-treated with monoisoamyl-2,3-dimercaptosuccinate] results in decreased expression of ENO2 mRNA (PMID 19615344)
- [sodium arsenite co-treated with Tretinoin] results in decreased expression of ENO3 protein (PMID 39571964)
- [[sodium arsenite results in increased abundance of Arsenic] co-treated with [manganese chloride results in increased abundance of Manganese]] results in increased expression of ENOPH1 mRNA (PMID 39836092)
- [sodium arsenite results in increased abundance of Arsenic] which results in increased expression of ENOPH1 mRNA (PMID 39836092)
- [[sodium arsenite results in increased abundance of Arsenic] co-treated with [manganese chloride results in increased abundance of Manganese]] results in decreased expression of ENPP1 mRNA (PMID 39836092)
- [sodium arsenite results in increased abundance of Arsenic] which results in decreased expression of ENPP1 mRNA (PMID 39836092)
- [[sodium arsenite results in increased abundance of Arsenic] co-treated with [manganese chloride results in increased abundance of Manganese]] results in increased expression of ENPP4 mRNA (PMID 39836092)
- [sodium arsenite results in increased abundance of Arsenic] which results in increased expression of ENPP4 mRNA (PMID 39836092)
- [sodium arsenite results in increased abundance of Arsenic] which results in increased expression of ENTPD7 mRNA (PMID 39836092)
- sodium arsenite inhibits the reaction [EP300 protein binds to IVL promoter] (PMID 20006635)
- benzyloxycarbonylleucyl-leucyl-leucine aldehyde promotes the reaction [MALAT1 mRNA promotes the reaction [sodium arsenite results in increased expression of EPAS1 protein]] (PMID 26735578)
- benzyloxycarbonylleucyl-leucyl-leucine aldehyde promotes the reaction [sodium arsenite results in increased expression of EPAS1 protein] (PMID 26735578)
- Cycloheximide inhibits the reaction [sodium arsenite results in increased expression of EPAS1 protein] (PMID 26735578)
- EPAS1 mutant form inhibits the reaction [sodium arsenite results in increased expression of TWIST1 protein] (PMID 22662215)
- EPAS1 protein affects the susceptibility to sodium arsenite (PMID 23333640)
- EPAS1 protein promotes the reaction [sodium arsenite results in increased expression of MALAT1 mRNA] (PMID 26735578)
- EPAS1 protein promotes the reaction [sodium arsenite results in increased expression of MIR191 mRNA] (PMID 29277653)
- [MALAT1 mRNA affects the susceptibility to sodium arsenite] which results in decreased hydroxylation of EPAS1 protein (PMID 26735578)
- MALAT1 mRNA inhibits the reaction [Cycloheximide inhibits the reaction [sodium arsenite results in increased expression of EPAS1 protein]] (PMID 26735578)
- MALAT1 mRNA promotes the reaction [sodium arsenite inhibits the reaction [VHL protein results in increased hydroxylation of EPAS1 protein]] (PMID 26735578)
- MALAT1 mRNA promotes the reaction [sodium arsenite promotes the reaction [benzyloxycarbonylleucyl-leucyl-leucine aldehyde results in increased hydroxylation of EPAS1 protein]] (PMID 26735578)
- MALAT1 mRNA promotes the reaction [sodium arsenite results in increased expression of and results in decreased ubiquitination of EPAS1 protein] (PMID 26735578)
- [MIR182 mRNA affects the susceptibility to sodium arsenite] which affects the expression of EPAS1 mRNA (PMID 30334557)
- [MIR182 mRNA affects the susceptibility to sodium arsenite] which affects the expression of EPAS1 protein (PMID 30334557)
- [Oligodeoxyribonucleotides, Antisense results in decreased expression of EPAS1 protein] inhibits the reaction [sodium arsenite promotes the reaction [EPAS1 protein results in increased expression of MIR191 mRNA]] (PMID 30090327)
- [Oligodeoxyribonucleotides, Antisense results in decreased expression of EPAS1 protein] inhibits the reaction [sodium arsenite results in increased expression of MIR191 mRNA] (PMID 30090327)
- [Oligodeoxyribonucleotides, Antisense results in decreased expression of EPAS1 protein] inhibits the reaction [sodium arsenite results in increased expression of VEGFA protein] (PMID 30090327)
- [Oligodeoxyribonucleotides, Antisense results in decreased expression of EPAS1 protein] inhibits the reaction [sodium arsenite results in increased expression of WT1 protein] (PMID 30090327)
- salvianolic acid A inhibits the reaction [[sodium arsenite results in increased abundance of Arsenic] which results in increased expression of EPAS1 mRNA] (PMID 37879473)
- salvianolic acid A inhibits the reaction [[sodium arsenite results in increased abundance of Arsenic] which results in increased expression of EPAS1 protein] (PMID 37879473)
- sodium arsenite inhibits the reaction [VHL protein binds to EPAS1 protein] (PMID 26735578)
- sodium arsenite promotes the reaction [benzyloxycarbonylleucyl-leucyl-leucine aldehyde results in increased hydroxylation of EPAS1 protein] (PMID 26735578)
- sodium arsenite promotes the reaction [EPAS1 protein binds to MALAT1 promoter] (PMID 26735578)
- sodium arsenite promotes the reaction [EPAS1 protein binds to MIR191 promoter] (PMID 30090327)
- sodium arsenite promotes the reaction [[EPAS1 protein binds to MIR191 promoter] which results in increased expression of MIR191 mRNA] (PMID 30090327)
- sodium arsenite promotes the reaction [EPAS1 protein binds to TWIST1 promoter] (PMID 22662215)
- [sodium arsenite results in increased abundance of Arsenic] which results in increased expression of EPAS1 mRNA (PMID 37879473)
- [sodium arsenite results in increased abundance of Arsenic] which results in increased expression of EPAS1 protein (PMID 37879473)
- sodium arsenite results in increased expression of and results in decreased ubiquitination of and results in increased stability of EPAS1 protein (PMID 26735578)
- sodium arsenite results in increased expression of and results in increased stability of EPAS1 protein (PMID 22662215)
- Topotecan inhibits the reaction [sodium arsenite results in increased expression of EPAS1 protein] (PMID 30090327)
- [sodium arsenite results in increased abundance of Arsenic] which results in increased expression of EPB41 mRNA (PMID 39836092)
- [sodium arsenite co-treated with Cadmium Chloride co-treated with chromic oxide co-treated with chromous chloride co-treated with lead acetate] results in decreased expression of EPB41L3 mRNA (PMID 12634122)
- [sodium arsenite results in increased abundance of Arsenic] which results in increased expression of EPB41L3 mRNA (PMID 39836092)
- [sodium arsenite results in increased abundance of Arsenic] which results in increased expression of EPB41L4B mRNA (PMID 39836092)
- [sodium arsenite results in increased abundance of Arsenic] which results in increased expression of EPB41L5 mRNA (PMID 39836092)
- [sodium arsenite co-treated with sodium arsenite deficiency] results in decreased methylation of EPC1 gene (PMID 28336213)
- sodium arsenite deficiency inhibits the reaction [sodium arsenite results in decreased expression of EPC1 mRNA] (PMID 28336213)
- MIR155 mRNA affects the reaction [sodium arsenite results in increased expression of EPCAM mRNA] (PMID 29240254)
- MIR155 mRNA affects the reaction [sodium arsenite results in increased expression of EPCAM protein] (PMID 29240254)
- MIR191 mRNA promotes the reaction [sodium arsenite results in increased expression of EPCAM mRNA] (PMID 29277653)
- QKI protein affects the reaction [MIR155 mRNA affects the reaction [sodium arsenite results in increased expression of EPCAM protein]] (PMID 29240254)
- QKI protein inhibits the reaction [sodium arsenite results in increased expression of EPCAM mRNA] (PMID 29240254)
- [sodium arsenite results in increased abundance of arsenite] which results in decreased expression of EPHA1 protein (PMID 32076005)
- [sodium arsenite results in increased abundance of arsenite] which results in decreased expression of EPHA2 protein (PMID 32076005)
- [[sodium arsenite results in increased abundance of Arsenic] co-treated with [manganese chloride results in increased abundance of Manganese]] results in decreased expression of EPHA4 mRNA (PMID 39836092)
- [sodium arsenite results in increased abundance of Arsenic] which results in decreased expression of EPHA4 mRNA (PMID 39836092)
- [sodium arsenite co-treated with Cadmium Chloride co-treated with chromic oxide co-treated with chromous chloride co-treated with lead acetate] results in decreased expression of EPHA5 mRNA (PMID 12634122)
- [sodium arsenite results in increased abundance of Arsenic] which results in decreased expression of EPHA5 mRNA (PMID 39836092)
- [[sodium arsenite results in increased abundance of Arsenic] co-treated with [manganese chloride results in increased abundance of Manganese]] results in increased expression of EPHB4 mRNA (PMID 39836092)
- [sodium arsenite results in increased abundance of arsenite] which results in increased expression of EPHX1 mRNA (PMID 32076005)
- PRMT1 mutant form inhibits the reaction [sodium arsenite results in decreased expression of EPHX2 mRNA] (PMID 23699174)
- [sodium arsenite results in increased abundance of Arsenic] which results in increased expression of EPS15L1 mRNA (PMID 39836092)
- [sodium arsenite results in increased abundance of Arsenic] which results in decreased expression of EPS8L2 mRNA (PMID 39836092)
- ERBB2 protein affects the reaction [[sodium arsenite results in increased abundance of Arsenic] which affects the expression of PCNA protein] (PMID 33396024)
- ERBB2 protein affects the reaction [sodium arsenite results in increased expression of HIF1A protein] (PMID 32890875)
- ERBB2 protein affects the reaction [sodium arsenite results in increased expression of PCNA protein] (PMID 32890875)
- ERBB2 protein affects the reaction [sodium arsenite results in increased expression of PTGS2 protein] (PMID 32890875)
- ERBB2 protein affects the reaction [sodium arsenite results in increased expression of VEGFA protein] (PMID 32890875)
- ERBB2 protein promotes the reaction [[sodium arsenite results in increased abundance of Arsenic] which results in increased expression of SNAI1 mRNA] (PMID 33396024)
- ERBB2 protein promotes the reaction [[sodium arsenite results in increased abundance of Arsenic] which results in increased expression of SNAI1 protein] (PMID 33396024)
- ERBB2 protein promotes the reaction [[sodium arsenite results in increased abundance of Arsenic] which results in increased expression of SNAI2 mRNA] (PMID 33396024)
- ERBB2 protein promotes the reaction [[sodium arsenite results in increased abundance of Arsenic] which results in increased expression of SNAI2 protein] (PMID 33396024)
- ERBB2 protein promotes the reaction [[sodium arsenite results in increased abundance of Arsenic] which results in increased expression of TWIST1 protein] (PMID 33396024)
- ERBB2 protein promotes the reaction [[sodium arsenite results in increased abundance of Arsenic] which results in increased expression of VIM mRNA] (PMID 33396024)
- ERBB2 protein promotes the reaction [[sodium arsenite results in increased abundance of Arsenic] which results in increased expression of VIM protein] (PMID 33396024)
- Genistein affects the reaction [ERBB2 protein affects the reaction [[sodium arsenite results in increased abundance of Arsenic] which affects the expression of PCNA protein]] (PMID 33396024)
- Genistein affects the reaction [[sodium arsenite results in increased abundance of Arsenic] which affects the phosphorylation of ERBB2 protein] (PMID 33396024)
- Genistein inhibits the reaction [ERBB2 protein promotes the reaction [[sodium arsenite results in increased abundance of Arsenic] which results in increased expression of SNAI1 protein]] (PMID 33396024)
- Genistein inhibits the reaction [ERBB2 protein promotes the reaction [[sodium arsenite results in increased abundance of Arsenic] which results in increased expression of SNAI2 protein]] (PMID 33396024)
- Genistein inhibits the reaction [ERBB2 protein promotes the reaction [[sodium arsenite results in increased abundance of Arsenic] which results in increased expression of VIM protein]] (PMID 33396024)
- HSP90AA1 protein promotes the reaction [sodium arsenite results in increased phosphorylation of ERBB2 protein] (PMID 30137596)
- IL6 protein inhibits the reaction [sodium arsenite results in increased phosphorylation of ERBB2 protein] (PMID 30137596)
- NDRG1 protein inhibits the reaction [sodium arsenite results in increased phosphorylation of ERBB2 protein] (PMID 30137596)
- NRG1 protein promotes the reaction [sodium arsenite results in increased phosphorylation of ERBB2 protein] (PMID 30137596)
- reparixin affects the reaction [[sodium arsenite results in increased abundance of Arsenic] which affects the phosphorylation of ERBB2 protein] (PMID 33396024)
- [sodium arsenite results in increased abundance of Arsenic] which results in increased expression of and affects the phosphorylation of ERBB2 protein (PMID 33396024)
- sodium arsenite results in increased phosphorylation of and results in increased activity of ERBB2 protein (PMID 15734884)
- TGFA protein promotes the reaction [sodium arsenite results in increased phosphorylation of ERBB2 protein] (PMID 30137596)
- tyrphostin AG825 inhibits the reaction [sodium arsenite results in increased phosphorylation of and results in increased activity of ERBB2 protein] (PMID 15734884)
- U 0126 inhibits the reaction [ERBB2 protein affects the reaction [sodium arsenite results in increased expression of PCNA protein]] (PMID 32890875)
- U 0126 inhibits the reaction [ERBB2 protein affects the reaction [sodium arsenite results in increased expression of PTGS2 protein]] (PMID 32890875)
- U 0126 inhibits the reaction [ERBB2 protein affects the reaction [sodium arsenite results in increased expression of VEGFA protein]] (PMID 32890875)
- [sodium arsenite co-treated with Cadmium Chloride co-treated with chromic oxide co-treated with chromous chloride co-treated with lead acetate] results in decreased expression of ERBB3 mRNA (PMID 12634122)
- [[sodium arsenite results in increased abundance of Arsenic] co-treated with [manganese chloride results in increased abundance of Manganese]] results in decreased expression of ERBB3 mRNA (PMID 39836092)
- [sodium arsenite results in increased abundance of Arsenic] which results in decreased expression of ERBB3 mRNA (PMID 39836092)
- [sodium arsenite affects the acetylation of H3-4 protein] which affects the methylation of ERBB4 promoter (PMID 18448484)
- [[sodium arsenite results in increased abundance of Arsenic] co-treated with [manganese chloride results in increased abundance of Manganese]] results in decreased expression of ERC1 mRNA (PMID 39836092)
- [sodium arsenite results in increased abundance of Arsenic] which results in decreased expression of ERC1 mRNA (PMID 39836092)
- [sodium arsenite co-treated with Cisplatin] results in increased expression of ERCC1 protein (PMID 21696631)
- MIR145 mRNA promotes the reaction [sodium arsenite results in decreased expression of ERCC2 protein] (PMID 29705342)
- [sodium arsenite co-treated with Cadmium Chloride co-treated with chromic oxide co-treated with chromous chloride co-treated with lead acetate] results in decreased expression of ERCC2 mRNA (PMID 12634122)
- [sodium arsenite results in increased abundance of Arsenic] which results in decreased expression of ERCC2 mRNA (PMID 32031413)
- [sodium arsenite results in increased abundance of Arsenic] which results in decreased expression of ERCC2 protein (PMID 32031413)
- [sodium arsenite results in increased abundance of Arsenic] which results in increased expression of ERCC2 mRNA (PMID 39836092)
- trichostatin A inhibits the reaction [[sodium arsenite results in increased abundance of Arsenic] which results in decreased expression of ERCC2 mRNA] (PMID 32031413)
- trichostatin A inhibits the reaction [[sodium arsenite results in increased abundance of Arsenic] which results in decreased expression of ERCC2 protein] (PMID 32031413)
- [[sodium arsenite results in increased abundance of Arsenic] co-treated with [manganese chloride results in increased abundance of Manganese]] results in increased expression of ERCC4 mRNA (PMID 39836092)
- [sodium arsenite results in increased abundance of Arsenic] which results in decreased expression of ERCC4 mRNA (PMID 32031413)
- [sodium arsenite results in increased abundance of Arsenic] which results in decreased expression of ERCC4 protein (PMID 32031413)
- [sodium arsenite results in increased abundance of Arsenic] which results in increased expression of ERCC4 mRNA (PMID 39836092)
- trichostatin A inhibits the reaction [[sodium arsenite results in increased abundance of Arsenic] which results in decreased expression of ERCC4 mRNA] (PMID 32031413)
- trichostatin A inhibits the reaction [[sodium arsenite results in increased abundance of Arsenic] which results in decreased expression of ERCC4 protein] (PMID 32031413)
- [sodium arsenite co-treated with Cadmium Chloride co-treated with chromic oxide co-treated with chromous chloride co-treated with lead acetate] results in decreased expression of ERCC5 mRNA (PMID 12634122)
- [[sodium arsenite results in increased abundance of Arsenic] co-treated with [manganese chloride results in increased abundance of Manganese]] results in decreased expression of ERCC5 mRNA (PMID 39836092)
- [[sodium arsenite results in increased abundance of Arsenic] co-treated with [manganese chloride results in increased abundance of Manganese]] results in decreased expression of ERCC6L2 mRNA (PMID 39836092)
- [sodium arsenite results in increased abundance of Arsenic] which results in decreased expression of ERCC6L2 mRNA (PMID 39836092)
- [[sodium arsenite results in increased abundance of Arsenic] co-treated with [manganese chloride results in increased abundance of Manganese]] results in decreased expression of ERFE mRNA (PMID 39836092)
- [sodium arsenite results in increased abundance of Arsenic] which results in decreased expression of ERFE mRNA (PMID 39836092)
- [sodium arsenite results in increased abundance of Arsenic] which results in increased expression of ERGIC2 mRNA (PMID 39836092)
- [[sodium arsenite results in increased abundance of Arsenic] co-treated with [manganese chloride results in increased abundance of Manganese]] results in decreased expression of ERI1 mRNA (PMID 39836092)
- [sodium arsenite results in increased abundance of Arsenic] which results in decreased expression of ERI1 mRNA (PMID 39836092)
- [sodium arsenite results in increased abundance of Arsenic] which results in decreased expression of ERLIN1 mRNA (PMID 39836092)
- [sodium arsenite results in increased abundance of Arsenic] which results in decreased expression of ERMARD mRNA (PMID 39836092)
- ERN1 affects the reaction [sodium arsenite results in increased expression of HIF1A protein] (PMID 28973481)
- ERN1 affects the reaction [sodium arsenite results in increased expression of SELE protein] (PMID 28973481)
- ERN1 affects the reaction [sodium arsenite results in increased secretion of ICAM1 protein] (PMID 28973481)
- sodium arsenite promotes the reaction [MFN2 protein binds to ERN1 protein] (PMID 32593899)
- [sodium arsenite results in increased abundance of Arsenic] which results in increased expression of ERN1 mRNA (PMID 39836092)
- [[sodium arsenite results in increased abundance of Arsenic] co-treated with [manganese chloride results in increased abundance of Manganese]] results in increased expression of ERO1B mRNA (PMID 39836092)
- [sodium arsenite results in increased abundance of Arsenic] which results in increased expression of ERO1B mRNA (PMID 39836092)
- [[sodium arsenite results in increased abundance of Arsenic] co-treated with [manganese chloride results in increased abundance of Manganese]] results in increased expression of ERP44 mRNA (PMID 39836092)
- [sodium arsenite results in increased abundance of Arsenic] which results in increased expression of ERP44 mRNA (PMID 39836092)
- Decitabine inhibits the reaction [sodium arsenite results in increased methylation of ERRFI1 promoter] (PMID 35850069)
- ERRFI1 protein inhibits the reaction [sodium arsenite results in increased expression of TGFB1 protein] (PMID 35850069)
- ERRFI1 protein inhibits the reaction [sodium arsenite results in increased expression of VIM protein] (PMID 35850069)
- ERRFI1 protein inhibits the reaction [sodium arsenite results in increased phosphorylation of MAPK1 protein] (PMID 35850069)
- ERRFI1 protein inhibits the reaction [sodium arsenite results in increased phosphorylation of MAPK3 protein] (PMID 35850069)
- [sodium arsenite results in increased abundance of Arsenic] which results in increased expression of ESCO2 mRNA (PMID 39836092)
- [sodium arsenite results in increased abundance of Arsenic] which results in increased expression of ESD mRNA (PMID 39836092)
- [[sodium arsenite results in increased abundance of Arsenic] co-treated with [manganese chloride results in increased abundance of Manganese]] results in increased expression of ESF1 mRNA (PMID 39836092)
- [sodium arsenite results in increased abundance of Arsenic] which results in increased expression of ESF1 mRNA (PMID 39836092)
- [[sodium arsenite results in increased abundance of Arsenic] co-treated with [manganese chloride results in increased abundance of Manganese]] results in increased expression of ESM1 mRNA (PMID 39836092)
- [sodium arsenite results in increased abundance of Arsenic] which results in increased expression of ESM1 mRNA (PMID 39836092)
- [Estradiol co-treated with [sodium arsenite results in increased abundance of Arsenic]] results in decreased expression of ESR1 mRNA (PMID 35747940)
- sodium arsenite affects the reaction [Estradiol affects the expression of ESR1 mRNA] (PMID 28880708, 30664189)
- sodium arsenite affects the reaction [Estradiol affects the expression of ESR1 protein] (PMID 28880708)
- [sodium arsenite co-treated with monomethylarsonic acid co-treated with Cacodylic Acid] affects the expression of ESR1 mRNA (PMID 23192986)
- sodium arsenite results in decreased expression of and results in increased phosphorylation of ESR1 protein (PMID 25728338)
- U 0126 promotes the reaction [sodium arsenite results in decreased expression of ESR1 protein] (PMID 25728338)
- [Estradiol co-treated with [sodium arsenite results in increased abundance of Arsenic]] results in increased expression of ESR2 mRNA (PMID 35747940)
- [[sodium arsenite results in increased abundance of Arsenic] co-treated with [manganese chloride results in increased abundance of Manganese]] results in increased expression of ESS2 mRNA (PMID 39836092)
- [sodium arsenite results in increased abundance of Arsenic] which results in increased expression of ESS2 mRNA (PMID 39836092)
- [[sodium arsenite results in increased abundance of Arsenic] co-treated with [manganese chloride results in increased abundance of Manganese]] results in decreased expression of ESYT1 mRNA (PMID 39836092)
- [sodium arsenite results in increased abundance of Arsenic] which results in decreased expression of ESYT1 mRNA (PMID 39836092)
- [[sodium arsenite results in increased abundance of Arsenic] co-treated with [manganese chloride results in increased abundance of Manganese]] results in decreased expression of ETAA1 mRNA (PMID 39836092)
- [sodium arsenite results in increased abundance of Arsenic] which results in decreased expression of ETAA1 mRNA (PMID 39836092)
- [[sodium arsenite results in increased abundance of Arsenic] co-treated with [manganese chloride results in increased abundance of Manganese]] results in increased expression of ETF1 mRNA (PMID 39836092)
- [sodium arsenite results in increased abundance of Arsenic] which results in increased expression of ETF1 mRNA (PMID 39836092)
- [sodium arsenite co-treated with lead acetate] results in increased expression of ETFA protein (PMID 38072110)
- [[sodium arsenite results in increased abundance of Arsenic] co-treated with [manganese chloride results in increased abundance of Manganese]] results in decreased expression of ETHE1 mRNA (PMID 39836092)
- [sodium arsenite results in increased abundance of Arsenic] which results in decreased expression of ETHE1 mRNA (PMID 39836092)
- [[sodium arsenite results in increased abundance of Arsenic] co-treated with [manganese chloride results in increased abundance of Manganese]] results in increased expression of ETS2 mRNA (PMID 39836092)
- [[sodium arsenite results in increased abundance of Arsenic] co-treated with [manganese chloride results in increased abundance of Manganese]] results in increased expression of ETV3 mRNA (PMID 39836092)
- sodium arsenite results in decreased expression of and affects the splicing of ETV4 mRNA (PMID 25879800)
- [[sodium arsenite results in increased abundance of Arsenic] co-treated with [manganese chloride results in increased abundance of Manganese]] results in increased expression of ETV5 mRNA (PMID 39836092)
- [sodium arsenite results in increased abundance of Arsenic] which results in increased expression of ETV5 mRNA (PMID 39836092)
- [[sodium arsenite results in increased abundance of Arsenic] co-treated with [manganese chloride results in increased abundance of Manganese]] results in decreased expression of ETV6 mRNA (PMID 39836092)
- [[sodium arsenite results in increased abundance of Arsenic] co-treated with [manganese chloride results in increased abundance of Manganese]] results in decreased expression of EVL mRNA (PMID 39836092)
- [sodium arsenite results in increased abundance of Arsenic] which results in decreased expression of EVL mRNA (PMID 39836092)
- [sodium arsenite results in increased abundance of Arsenic] which results in decreased expression of EXOC6 mRNA (PMID 39836092)
- [[sodium arsenite results in increased abundance of Arsenic] co-treated with [manganese chloride results in increased abundance of Manganese]] results in decreased expression of EXOC6B mRNA (PMID 39836092)
- [sodium arsenite results in increased abundance of Arsenic] which results in decreased expression of EXOC6B mRNA (PMID 39836092)
- [sodium arsenite results in increased abundance of Arsenic] which results in increased expression of EXOC7 mRNA (PMID 39836092)
- [[sodium arsenite results in increased abundance of Arsenic] co-treated with [manganese chloride results in increased abundance of Manganese]] results in increased expression of EXOC8 mRNA (PMID 39836092)
- [sodium arsenite results in increased abundance of Arsenic] which results in increased expression of EXOC8 mRNA (PMID 39836092)
- sodium arsenite promotes the reaction [EXOSC2 protein binds to Ribonucleotides] (PMID 30528433)
- [sodium arsenite co-treated with Tretinoin] results in decreased expression of EXOSC3 protein (PMID 39571964)
- [[sodium arsenite results in increased abundance of Arsenic] co-treated with [manganese chloride results in increased abundance of Manganese]] results in increased expression of EXOSC5 mRNA (PMID 39836092)
- [[sodium arsenite results in increased abundance of Arsenic] co-treated with [manganese chloride results in increased abundance of Manganese]] results in increased expression of EXOSC6 mRNA (PMID 39836092)
- [sodium arsenite results in increased abundance of Arsenic] which results in decreased expression of EXOSC7 mRNA (PMID 39836092)
- [sodium arsenite results in increased abundance of Arsenic] which results in decreased expression of EXPH5 mRNA (PMID 39836092)
- [[sodium arsenite results in increased abundance of Arsenic] co-treated with [manganese chloride results in increased abundance of Manganese]] results in increased expression of EYA3 mRNA (PMID 39836092)
- [sodium arsenite affects the acetylation of H3-4 protein] which affects the methylation of EYA4 promoter (PMID 18448484)
- [[sodium arsenite results in increased abundance of Arsenic] co-treated with [manganese chloride results in increased abundance of Manganese]] results in decreased expression of EZH1 mRNA (PMID 39836092)
- [sodium arsenite results in increased abundance of Arsenic] which results in decreased expression of EZH1 mRNA (PMID 39836092)
- [[sodium arsenite results in increased abundance of Arsenic] co-treated with [manganese chloride results in increased abundance of Manganese]] results in decreased expression of EZH2 mRNA (PMID 39836092)
- [[sodium arsenite results in increased abundance of Arsenic] co-treated with [manganese chloride results in increased abundance of Manganese]] results in decreased expression of F11R mRNA (PMID 39836092)
- [sodium arsenite results in increased abundance of Arsenic] which results in decreased expression of F11R mRNA (PMID 39836092)
